Drug: Duvelisib hydrate (JAN)
KEGG drug D11658
Also called: Copiktra (TN)

[Properties]
- Formula: C22H17ClN6O. H2O
- Exact mass: 434.1258
- Mol weight: 434.88

[Efficacy]
- Antineoplastic, Phosphatidylinositol 3-kinase inhibitor

[Diseases]
- Chronic lymphocytic leukemia

[Targets]
- PIK3CD
- PIK3CG

[Pathways of the targets]
- PI3K-Akt signaling pathway (hsa04151)
- Pathways in cancer (hsa05200)

[Class]
- Antineoplastic
- DG03139  PI3K inhibitor

[Products]
- (DG03073): D10555<US>

[Classification]
- Anatomical Therapeutic Chemical (ATC) classification > L ANTINEOPLASTIC AND IMMUNOMODULATING AGENTS > L01 ANTINEOPLASTIC AGENTS > L01E PROTEIN KINASE INHIBITORS > L01EM Phosphatidylinositol-3-kinase (Pi3K) inhibitors > L01EM04 Duvelisib
- Drug groups > Antineoplastic > DG03139  PI3K inhibitor > DG03073  Duvelisib
- Target-based classification of drugs > Enzymes > Transferases (EC2) > Phosphotransferase > PIK3CD
- Target-based classification of drugs > Enzymes > Transferases (EC2) > Phosphotransferase > PIK3CG
- New drug approvals in the USA [br08319.html] > New molecular entities and new therapeutic biological products
- New drug approvals in Europe [br08329.html] > European public assessment reports (EPAR) authorised medicine
- New drug approvals in the USA, Europe and Japan [br08328.html] > Approval dates by FDA, EMA and PMDA

[Comment]
- ATC code: L01EM04
- Chemical structure group: DG03073
- Product (DG03073): D11658<US>

[Cross-references]
- PubChem: 405226525
